Canonical and non-canonical nuclear factor (NF)KB activation pathways
NF-kappaB Signaling Pathways in Neurological Inflammation: A Mini Review. Ruey-Horng Shih, et al. Front Mol Neurosci. 2015;8:77. PMC4683208, F1

Schematic representation of the canonical and non-canonical nuclear factor (NF)-κB activation pathways. The canonical NF-κB pathway (upper) can be activated by a wide range of various stimuli, including tumor necrosis factor (TNF)-α, interlukin (IL)-1, lipopolysaccharide (LPS), and Toll-like receptors ligand (such as CD40L). Initiation of the canonical pathway via Toll-like receptor or cytokine receptor signaling depends on the inhibitor of κB kinase (IKK) complex, which is composed of the kinases IKKα and IKKβ, and the regulatory subunit IKKγ (NEMO). Activated IKK phosphorylates the inhibitory subunit IκBα leading to its degradation. The released NF-κB dimers (p50-p65) translocate to the nucleus and bind to κB site of chromosome to induce transcription of NF-κB targeted genes. The non-canonical pathway (lower) is activated by specific stimuli including B cell activating factor (BAF) belonging to the TNF family receptor, LPS, lymphotoxin (LT) α1β2, receptor activator of NF-κB (RANK), and CD40L. NF-κB inducing kinase (NIK) is stabilized. When stimulated, NIK is activated and recruits IKKα to the p100 complex to phosphorylate p100, leading to p100 ubiquitination. P52, the processing product of p100, generates the activated p52/RelB NF-κB complex, which is able to translocate to the nucleus and induce the downstream gene expressions.

Automatic matches of the figure's words to Homo sapiens gene names (unchecked): TNF, CHUK, IRF6, IKBKB, RELB, CD40LG, NFKBIA, IKBKG, IL1A, TNFRSF11A, BANF1, IL1B
